Dual Effect of the BMP9–ALK1 Pathway in Blood Vessels: An Opportunity for Cancer Therapy Improvement?
The Dual Effect of the BMP9–ALK1 Pathway in Blood Vessels: An Opportunity for Cancer Therapy Improvement?. Blanca Ayuso-Íñigo, et al. Cancers (Basel). 2021 Nov;13(21):5412. PMC8582496, F2

Canonical TGF-β/BMP signaling network in endothelial cells. TGF-β1 binds to the transforming growth factor-β receptor type II (TβRII) that phosphorylates the type I receptor (TβRI). In endothelial cells, TGF-β1 induces Smad2/3 phosphorylation through TβRI activin receptor-like kinase 5 (ALK5) and is potentiated by S-Endoglin (S-ENG) (right part of the scheme). On the other hand, TGF-β1 induces Smad1/5/8 phosphorylation through TβRI activin receptor-like kinase 1 (ALK1)—only in the presence of ALK5—and is potentiated by L-Endoglin (L-ENG) (left part). BMP9, the high affinity ligand for ALK1, transduces signals through ALK1 and bone morphogenetic protein receptor II (BMPRII). BMP9 binds to this receptor complex and activates the Smad1/5/8 signaling pathway, which regulates the balance between quiescent or activated endothelium depending on the cellular context. L-ENG is part of this receptor complex and potentiates BMP9-induced effects (middle part). Created with BioRender.com, accessed on 17 October 2021.
